EC 1.1.1.146: 11beta-hydroxysteroid dehydrogenase (BRENDA) (part 2 of 15)

Bush, I.E.; Hunter, S.A.; Meigs, R.A. Metabolism of 11-oxogenated steroids. Metabolism in vitro by preparations of liver (1968), Biochem. J., 107, 239-258.
Organisms: Bos taurus, Rattus norvegicus, Rattus sp., Cavia porcellus, Oryctolagus cuniculus
Protein: guinea pig [Cavia porcellus]; rabbit [Oryctolagus cuniculus]
Natural substrates and products: 17,21-dihydroxy-pregn-4-ene-3,11,20-trione + NADPH -> 11beta,17,21-trihydroxy-pregn-4-ene-3,20-dione + NADP+ (i.e. cortisone; product: i.e. cortisol) [Cavia porcellus, Bos taurus, Oryctolagus cuniculus, Rattus sp.]; 17alpha,21-dihydroxypregna-1,4-diene-3,11,20-trione + NADPH -> 11beta,17alpha,21-trihydroxypregna-1,4-diene-3,20-dione + NADP+ (i.e. prednisone; product: i.e. prednisolone) [Rattus sp.]; 21-hydroxy-pregn-4-en-3,11,20-trione + NADPH -> 11beta,21-dihydroxypregn-4-en-3,20-dione + NADP+ (product: i.e. corticosterone) [Cavia porcellus, Bos taurus, Oryctolagus cuniculus, Rattus sp.]; cortisone + NAD(P)H <=> cortisol + NAD(P)+ [Cavia porcellus, Rattus norvegicus]; pregn-4-ene-3,11,20-trione + NADPH -> 11beta-hydroxy-pregn-4-ene-3,20-dione + NADP+ [Cavia porcellus, Bos taurus, Oryctolagus cuniculus, Rattus sp.]
Substrates and products: 1,2-dehydrocortisone + NADPH <=> 1,2-dehydrocortisol + NADP+ [Cavia porcellus, Rattus norvegicus]; 11-oxo-progesterone + NADPH + H+ <=> 11beta-hydroxyprogesterone + NADP+ [Cavia porcellus, Rattus norvegicus]; 12alpha-fluoro-11-dehydrocorticosterone + NADPH => 12alpha-fluoro-corticosterone + NADP+ [Rattus sp.]; 16alpha-methyl-1,2-dehydrocortisone + NADPH <=> 16alpha-methyl-1,2-dehydrocortisol + NADP+ [Cavia porcellus, Rattus norvegicus]; 16alpha-methylcortisol + NADP+ -> 16alpha-methylcortisone + NADPH [Rattus sp.]; 16alpha-methylcortisone + NADPH <=> 16alpha-methylcortisol + NADP+ [Cavia porcellus, Rattus norvegicus]; 16beta-methylcortisol + NADP+ -> 16beta-methylcortisone + NADPH [Rattus sp.]; 9alpha-fluoro-11-oxoprogesterone + NADPH => 9alpha-fluoro-11beta-hydroxyprogesterone + NADP+ [Rattus sp.]; 9alpha-fluorocortisone + NADPH <=> 9alpha-fluorocortisol + NADP+ [Cavia porcellus, Rattus norvegicus]; 9alpha-fluorocortisone + NADPH => 9alpha-fluorocortisol + NADP+ [Rattus sp.]; androst-4-ene-3,11,17-trione + NADPH <=> 11beta-hydroxyandrost-4-ene-3,17-dione + NADP+ [Cavia porcellus, Bos taurus, Oryctolagus cuniculus, Rattus sp.]; corticosterone + NADPH + H+ <=> corticosterol + NADP+ [Cavia porcellus, Rattus norvegicus]; substrate specificity overview, DELTA4-3-ketones and 5alpha-hydrogen steroids are readily metabolized by the enzyme, 5beta-hydrogen steroids and DELTA4-3-ketones with certain large a-substituents are metabolized to a limited extent or not at all, halogen substitution in the 9alpha-position enhances the rate of reduction of 11-ketones but blocks the oxidation of the related 11beta-ols [Cavia porcellus, Rattus norvegicus]
Cofactors: NAD+ (NADP+ is the preferred cofactor, low activity with NAD+) [Cavia porcellus, Rattus norvegicus]; NADH (NADPH is the preferred cofactor, low activity with NADH) [Cavia porcellus, Rattus norvegicus]; NADP+ [Cavia porcellus, Oryctolagus cuniculus, Rattus sp.]; NADP+ (preferred cofactor, low activity with NAD+) [Cavia porcellus, Rattus norvegicus]; NADPH [Cavia porcellus, Oryctolagus cuniculus, Rattus sp.]; NADPH (preferred cofactor, low activity with NADH) [Cavia porcellus, Rattus norvegicus]
Metals and ions: EDTA does not affect enzyme activity [Cavia porcellus, Rattus norvegicus]
Inhibitors (-): 4-chloromercuribenzoate (complete inhibition of cortisol oxidation at 0.01 mM) [Cavia porcellus, Rattus norvegicus]; 9alpha-Fluorocortisol (a competitive inhibitor of the oxidation of cortisol) [Cavia porcellus, Rattus norvegicus]; 9alpha-Fluorocortisol (competitive inhibition, Ki: 0.005 mM) [Rattus sp.]; no inhibition of cortisol oxidation by 0,1 mM o-iodosobenzoate and 2alpha-methylcortisol [Cavia porcellus, Rattus norvegicus]; o-Iodosobenzoate (complete inhibition of cortisol oxidation at 1 mM) [Rattus sp.]; p-chloromercuribenzoate (complete inhibition of oxidation of cortisol at 0.01 mM) [Rattus sp.]
KM: substrate specificity and kinetics [Cavia porcellus, Rattus norvegicus]; 0.0169 mM for 11beta-hydroxyprogesterone [Cavia porcellus]; 0.0195 mM for 11beta,21-dihydroxypregn-4-en-3,20-dione [Cavia porcellus]; 0.027 mM for 11beta,17,21-trihydroxy-pregn-4-ene-3,20-dione [Cavia porcellus]; 0.0487 mM for 16alpha-Methylcortisol [Cavia porcellus]; 0.075 mM for 1,2-dehydrocortisol [Cavia porcellus]; 0.204 mM for 16alpha-methyl-1,2-dehydrocortisol [Cavia porcellus]
Specific activity: 0.00011 µmol/min/mg (oxidation of cortisol) [Oryctolagus cuniculus]; 0.00014 µmol/min/mg (oxidation of cortisol) [Rattus sp.]; 0.00017 µmol/min/mg (reduction of cortisone) [Bos taurus]; 0.00018 µmol/min/mg (reduction of cortisone) [Oryctolagus cuniculus]; 0.00021 µmol/min/mg (oxidation of cortisol) [Cavia porcellus]; 0.00045 µmol/min/mg (reduction of cortisone) [Cavia porcellus]
Localisation: microsome [Cavia porcellus, Rattus norvegicus]
Source tissue: liver [Cavia porcellus, Rattus norvegicus, Bos taurus, Oryctolagus cuniculus, Rattus sp.]
pH optimum: 6.5 (cortisone reduction) [Cavia porcellus, Rattus norvegicus]; 9.5 (cortisol oxidation) [Cavia porcellus, Rattus norvegicus]
pH range: pH profile of forward and reverse reaction [Cavia porcellus, Rattus norvegicus]
Temperature optimum: 18-20 °C (assay at) [Cavia porcellus, Rattus norvegicus]
Storage: -15°C, acetone-dried powder of washed microsomes, oxidating activity 3 months, reducing activity 2 months [Rattus sp.]; -15°C, purified microsomes stored as frozen pellets, retain their ability to oxidize cortisol to cortisone with little loss in activity over several months, their ability to reduce cortisone to cortisol declines fairly rapidly to 30% of maximal activity within 30 days, the stability of acetone-dried powders of washed microsomes is high, and oxidizing activity is stable for 3 months, reducing activity for up to 2 months [Cavia porcellus, Rattus norvegicus]
Purification: native enzyme from liver microsomes partially by microsome preparation [Cavia porcellus, Rattus norvegicus]

Gomez-Sanchez, E.P.; Ganjam, V.; Chen, Y.J.; Liu, Y.; Zhou, M.Y.; Toroslu, C.; Romero, D.G.; Hughson, M.D.; de Rodriguez, A.; Gomez-Sanchez, C.E. Regulation of 11beta-hydroxysteroid dehydrogenase enzymes in the rat kidney by estradiol (2003), Am. J. Physiol., 285, E272-279.
Organisms: Rattus norvegicus
Natural substrates and products: 11-dehydrocorticosterone + NADPH <=> corticosterone + NADP+ (primarly a reductase in vivo)
Source tissue: kidney (11betaHSD2 mRNA and protein expression increases significantly after treatment with estradiol, renal 11beta-HSD1 mRNA and protein expression decrease to very low levels after estradiol treatment)

Holmes, M.C.; Yau, J.L.W.; Kotelevtsev, Y.; Mullins, J.J.; Seckl, J.R. 11beta-Hydroxysteroid dehydrogenases in the brain: two enzymes two roles (2003), Ann. N. Y. Acad. Sci., 1007, 357-366.
Organisms: Mus musculus
Natural substrates and products: corticosterone + NADP+ <=> 11-dehydrocorticosterone + NADPH (acts as a reductase in vivo)
Substrates and products: corticosterone + NADP+ <=> 11-dehydrocorticosterone + NADPH (acts as a reductase in vivo, bidirectional in vitro)
Source tissue: brain; cerebellum; hippocampus; neocortex
Names used: 11beta-HSD1

Maser, E.; Volker, B.; Friebertshauser, J. 11 beta-Hydroxysteroid dehydrogenase type 1 from human liver: dimerization and enzyme cooperativity support its postulated role as glucocorticoid reductase (2002), Biochemistry, 41, 2459-2465.
Organisms: Homo sapiens
Natural substrates and products: cortisone + NADPH + H+ <=> cortisol + NADP+ (primarly a reductase in vivo)
Substrates and products: cortisone + NADPH + H+ <=> cortisol + NADP+; dehydrocorticosterone + NADPH <=> corticosterone + NADP+
Inhibitors (-): glycyrrhetinic acid
Ki: 0.0000049 mM for glycyrrhetinic acid (37°C, pH 9.0, inhibition of cortisol oxidation); 0.000014 mM for glycyrrhetinic acid (37°C, pH 9.0, inhibition of cortisone reduction)
KM: 0.014 mM for cortisone (37°C, pH 7.4, Hill coefficient of 1.6); 0.02 mM for dehydrocorticosterone (37°C, pH 7.4, Hill coefficient of 2.7); 0.041 mM for cortisol (37°C, pH 7.4, Hill coefficient of 1.0, no cooperative kinetic); 0.043 mM for corticosterone (37°C, pH 7.4, Hill coefficient of 0.7)
Specific activity: 91.36 µmol/min/mg
Localisation: endoplasmic reticulum; membrane (membrane bound); microsome
Source tissue: liver
Post-translational modification: glycoprotein
Subunits: dimer (2 * 34000, SDS-PAGE); dimer (2 * 32386, deduced from nucleotide sequence)
Molecular weight: 32386 Da (2 * 32386, deduced from nucleotide sequence); 34000 Da (2 * 34000, SDS-PAGE); 67400 Da (gel filtration)
Cloning: cloning of cDNA
Purification: solubilized microsomes, octyl-Sepharose, Mono Q-Sepharose, Red Sepharose A
Names used: 11beta-hydroxysteroid dehydrogenase type 1

Blum, A.; Raum, A.; Maser, E. Functional characterization of the human 11 beta-hydroxysteroid dehydrogenase 1B (11 beta-HSD 1B) variant (2003), Biochemistry, 42, 4108-4117.
Organisms: Homo sapiens
Natural substrates and products: cortisone + NADPH + H+ <=> cortisol + NADP+
KM: 0.1 mM for cortisol (37°C, pH 7.4, V149R mutant 11beta-HSD1, V149E mutant 11beta-HSD1, and N-terminal 15 amino acid truncated V149R and V149E mutant 11beta-HSD1); 0.1 mM for cortisone (37°C, pH 7.4, V149R mutant 11beta-HSD1, V149E mutant 11beta-HSD1, and N-terminal 15 amino acid truncated V149R and V149E mutant 11beta-HSD1)
Localisation: endoplasmic reticulum; membrane (anchored within the endoplasmic reticulum membrane with one single N-terminal hydrophobic domain)
Post-translational modification: glycoprotein (3 different glycosylation sites)
Variants: L150R (also lacking the first 30 n-terminal amino acids, gains activity in microsomal fraction after solubilization with Emulgen); V148R (also lacking the first 30 N-terminal amino acids, no activity); V149E (also lacking the first 30 N-terminal amino acids, no activity); V149R (also lacking the first 30 N-terminal amino acids, active and soluble in cytosol, gains activity in microsomal fraction after solubilization with Emulgen)
Cloning: expression in Pichia pastoris
Names used: 11beta-HSD1; 11beta-hydroxysteroid dehydrogenase type 1

Schipper, L.; Spee, B.; Rothuizen, J.; Woutersen-van Nijnanten, F.; Fink-Gremmels, J. Characterisation of 11beta-hydroxysteroid dehydrogenases in feline kidney and liver (2004), Biochim. Biophys. Acta, 1688, 68-77.
Organisms: Felis catus
Natural substrates and products: cortisone + NADPH + H+ <=> cortisol + NADP+ (liver, kidney 11beta-HSD1)
Cofactors: NADP+; NADPH
KM: 0.0008 mM for cortisone (kidney enzyme, pH 7.4, 37°C); 0.002 mM for cortisol (kidney enzyme, pH 7.4, 37°C); 0.01 mM for cortisone (liver enzyme, pH 7.4, 37°C)
Localisation: endoplasmic reticulum
Source tissue: kidney; liver
pH optimum: 7.4 (assay at)
Temperature optimum: 37 °C (assay at)
Names used: 11beta-HSD1; 11beta-hydroxysteroid dehydrogenases type 1

Zbankova, S.; Bryndova, J.; Kment, M.; Pacha, J. Expression of 11beta-hydroxysteroid dehydrogenase types 1 and 2 in colorectal cancer (2004), Cancer Lett., 210, 95-100.
Organisms: Homo sapiens
Natural substrates and products: cortisone + NADPH + H+ <=> cortisol + NADP+ (11betaHSD1 acts as a reductase in vivo)
Source tissue: adenocarcinoma cell (rectum, sigmoid colon)
Names used: 11beta-hydroxysteroid dehydrogenase type 1; 11betaHSD1

Maser, E.; Friebertshauser, J.; Volker, B. Purification, characterization and NNK carbonyl reductase activities of 11beta-hydroxysteroid dehydrogenase type 1 from human liver: enzyme cooperativity and significance in the detoxification of a tobacco-derived carcinogen (2003), Chem. Biol. Interact., 143-144, 435-448.
Organisms: Homo sapiens
Natural substrates and products: cortisone + NADPH + H+ <=> cortisol + NADP+ (bidirectional reaction in vitro, it is suggested that in vivo 11beta-HSD 1 functions primarly as reductase, reactivating inert 11-oxo glucocorticoids to the corresponding receptor-active 11beta-hydroxy forms)
Substrates and products: 11-dehydrocorticosterone + NADPH + H+ <=> corticosterone + NADP+; 4-methylnitrosamine-1-(3-pyridiyl)-1-butanone + NADPH -> 4-methylnitrosamine-1-(3-pyridiyl)-1-butanol + NADP+; corticosterone + NADPH + H+ <=> corticosterol + NADP+
Inhibitors (-): glycyrrhetinic acid
Ki: 0.000005 mM for glycyrrhetinic acid (vs. cortisol); 0.00001 mM for glycyrrhetinic acid (vs. 4-methylnitrosamine-1-(3-pyridiyl)-1-butanone); 0.000014 mM for glycyrrhetinic acid (vs. cortisone)
KM: 0.041 mM for cortisol; 0.043 mM for corticosterone
Localisation: endoplasmic reticulum; membrane (membrane bound)
Source tissue: liver
Subunits: dimer (2 * 34000, SDS-PAGE)
Molecular weight: 34000 Da (2 * 34000, SDS-PAGE); 67400 Da (gel filtration)
Purification: Octyl-Sepharose, Mono Q-Sepharose, Red-Sepharose
Names used: 11beta-hydroxysteroid dehydrogenase type 1

Wsol, V.; Szotakova, B.; Skalova, L.; Maser, E. Stereochemical aspects of carbonyl reduction of the original anticancer drug oracin by mouse liver microsomes and purified 11beta-hydroxysteroid dehydrogenase type 1 (2003), Chem. Biol. Interact., 143-144, 459-468.
Organisms: Mus musculus
Substrates and products: (+)-11-dihydrooracin + NADP+ <=> ?; oracin + NADPH + H+ -> 11-dihydrooracin + NADP+ (trivial name oracin, anticancer drug; product: 93% (+)-11-dihydrooracin)
KM: 0.79 mM for (+)-11-dihydrooracin (37°C, pH 10.8-11.0)
Source tissue: liver
Subunits: dimer (2 * 34000, SDS-PAGE)
Molecular weight: 34000 Da (2 * 34000, SDS-PAGE)
Purification: octyl-Sepharose, Mono Q-sepharose, Red Sepharose A
Names used: 11beta-HSD; 11beta-hydroxysteroid dehydrogenase type 1

Blum, A.; Maser, E. The critical role of the N-terminus of 11beta-hydroxysteroid dehydrogenase type 1, as being encoded by exon 1, for enzyme stabilization and activity (2003), Chem. Biol. Interact., 143-144, 469-480.
Organisms: Homo sapiens
Natural substrates and products: cortisone + NADPH + H+ -> cortisol + NADP+
Localisation: endoplasmic reticulum; membrane (membrane bound enzyme with the catalytic domain localized in the lumen of the ER)
Variants: V149E (no change in activity compared to wild-type); V149R (no change in activity compared to wild-type)
Cloning: expression in Escherichia coli and Pichia pastoris
Names used: 11beta-HSD 1; 11beta-hydroxysteroid dehydrogenase type 1

Wang, G.M.; Ge, R.S.; Latif, S.A.; Morris, D.J.; Hardy, M.P. Expression of 11beta-hydroxylase in rat Leydig cells (2002), Endocrinology, 143, 621-626.
Organisms: Rattus norvegicus
Natural substrates and products: 11-dehydrocorticosterone + NADPH <=> corticosterone + NADP+
Inhibitors (-): 11-oxoandrosterone (0.0021 mM, 50% inhibition of oxido-reductase reaction); 11-oxoprogesterone (0.0095 mM, 50% inhibition of oxido-reductase reaction); 11-oxotestosterone (0.018 mM, 50% inhibition of oxido-reductase reaction); 11beta-hydroxyandrosterone (0.07 mM, 50% inhibition of dehydrogenase reaction); 11beta-hydroxydehydroepiandrosterone (0.003 mM, 50% inhibition of dehydrogenase reaction); 11beta-hydroxyprogesterone (0.0004 mM, 50% inhibition of dehydrogenase reaction); 11beta-hydroxytestosterone (0.0017 mM, 50% inhibition of dehydrogenase reaction); testosterone (0.003 mM, 50% inhibition of oxido-reductase reaction; 0.02 mM, 50% inhibition of dehydrogenase reaction)
KM: 0.0073 mM for 11-Dehydrocorticosterone (37°C, pH 7.4)
Source tissue: kidney; Leydig cell; testis
Subunits: x * 51500, immunoblot
Molecular weight: 51500 Da (x * 51500, immunoblot)
Names used: 11beta-HSD1; 11beta-hydroxysteroid dehydrogenase

Waddell, B.J.; Hisheh, S.; Krozowski, Z.S.; Burton, P.J. Localization of 11beta-hydroxysteroid dehydrogenase types 1 and 2 in the male reproductive tract (2003), Endocrinology, 144, 3101-3106.
Organisms: Rattus norvegicus
Natural substrates and products: 11-dehydrocorticosterone + NADPH <=> corticosterone + NADP+ (predominantly a reductase in vivo)
Source tissue: blood vessel; caput epididymis; cauda epididymis; epithelium (of the vas defernes); liver; penile urethra; penis; seminal vesicle; smooth muscle (of the vas deferens and penile blood vessels); testis; vas deferens (epithelium)
Names used: 11beta-HSD1; 11beta-hydroxysteroid dehydrogenase type 1

Shafqat, N.; Elleby, B.; Svensson, S.; Shafqat, J.; Jornvall, H.; Abrahmsen, L.; Oppermann, U. Comparative enzymology of 11beta -hydroxysteroid dehydrogenase type 1 from glucocorticoid resistant (guinea pig) versus sensitive (human) species (2003), J. Biol. Chem., 278, 2030-2035.
Organisms: Cavia porcellus, Homo sapiens
Natural substrates and products: cortisone + NADPH + H+ <=> cortisol + NADP+ [Cavia porcellus, Homo sapiens]
KM: 0.00028 mM for cortisone (37°C, pH 7.4, recombinant 11beta-HSD1 measured in intact COS cells transfected with 11beta-HSD1) [Cavia porcellus]; 0.0003 mM for cortisone (37°C, pH 7.4, recombinant 11beta-HSD1 measured in intact COS cells transfected with 11beta-HSD1) [Homo sapiens]; 0.0006 mM for cortisone (37°C, pH 7.4, recombinant 11beta-HSD1 expressed in Escherichia coli) [Cavia porcellus]; 0.0008 mM for cortisone (37°C, pH 7.4, recombinant 11beta-HSD1 expressed in Escherichia coli) [Homo sapiens]; 0.002 mM for cortisone (37°C, pH 7.4, recombinant 11beta-HSD1 expressed in Pichia pastoris) [Cavia porcellus, Homo sapiens]; 0.003 mM for cortisol (37°C, pH 7.4, recombinant 11beta-HSD1 expressed in Escherichia coli) [Cavia porcellus, Homo sapiens]; 0.008 mM for cortisone (37°C, pH 7.4, recombinant 11beta-HSD1 measured in extracts of COS cells transfected with 11beta-HSD1) [Cavia porcellus]; 0.009 mM for cortisone (37°C, pH 7.4, recombinant 11beta-HSD1 measured in extracts of COS cells transfected with 11beta-HSD1) [Homo sapiens]
kcat: 0.04 s-1 for cortisol (37°C, pH 7.4, recombinant 11beta-HSD1 expressed in Escherichia coli) [Cavia porcellus]; 0.19 s-1 for cortisol (37°C, pH 7.4, recombinant 11beta-HSD1 expressed in Escherichia coli) [Homo sapiens]; 0.3 s-1 for cortisone (37°C, pH 7.4, recombinant 11beta-HSD1 expressed in Escherichia coli) [Cavia porcellus]; 0.4 s-1 for cortisone (37°C, pH 7.4, recombinant 11beta-HSD1 expressed in Escherichia coli) [Homo sapiens]
Source tissue: kidney (subcapsular areas of adrenal gland) [Cavia porcellus]; liver (central vein) [Cavia porcellus, Homo sapiens]
Cloning: expression of 11beta-HSD1 in Pichia pastoris, COS cells and Escherichia coli [Cavia porcellus, Homo sapiens]
Purification: recombinant His-tagged-11beta-HSD1 expressed in Escherichia coli [Homo sapiens]
Names used: 11beta-HSD1 [Cavia porcellus, Homo sapiens]; 11beta-hydroxysteroid dehydrogenase type 1 [Cavia porcellus, Homo sapiens]

Schweizer, R.A.; Zurcher, M.; Balazs, Z.; Dick, B.; Odermatt, A. Rapid hepatic metabolism of 7-ketocholesterol by 11beta-hydroxysteroid dehydrogenase type 1: species-specific differences between the rat, human, and hamster enzyme (2004), J. Biol. Chem., 279, 18415-18424.
Organisms: Homo sapiens, Rattus norvegicus, Mesocricetus auratus
Protein: HSD11B1 (Q6R0J2) [Mesocricetus auratus]
Natural substrates and products: 7beta-hydroxycholesterol + NADP+ <=> 7-oxocholesterol + NADPH [Homo sapiens, Rattus norvegicus, Mesocricetus auratus]; corticosterone + NADP+ <=> 11-dehydrocorticosterone + NADPH [Homo sapiens, Rattus norvegicus, Mesocricetus auratus]
Substrates and products: 2 7-oxocholesterol + 2 NADPH + 2 H+ <=> 7beta-hydroxycholesterol + 7alpha-hydroxycholesterol + 2 NADP+ (product: 40% and 60%, respectively, in lysates of HEK-293 cells and intact HEK-293 cells expressing 11beta-HSD1) [Mesocricetus auratus]; 7alpha-hydroxycholesterol + NADP+ <=> 7-oxocholesterol + NADPH (in lysates of HEK-293 cells expressing 11beta-HSD1, no oxidation in intact HEK293 cells expressing 11beta-HSD1) [Mesocricetus auratus]; 7beta-hydroxycholesterol + NADP+ <=> 7-oxocholesterol + NADPH (in lysates of HEK-293 cells expressing 11beta-HSD1, no oxidation in intact HEK293 cells expressing 11beta-HSD1) [Homo sapiens, Rattus norvegicus, Mesocricetus auratus]
Inhibitors (-): 2'-hydroxyflavanone (0.2 mM, more than 90% inhibition of 7-oxocholesterol reduction in liver homogenates) [Mesocricetus auratus, Rattus norvegicus]; carbenoxolone (0.01 mM, more than 90% inhibition of 7-oxocholesterol reduction in liver homogenates) [Mesocricetus auratus, Rattus norvegicus]
KM: 0.0003 mM for corticosterone (37°C, pH 7.4, in HEK-293 lysates expressing 11beta-HSD1) [Homo sapiens]; 0.00031 mM for 11-Dehydrocorticosterone (37°C, pH 7.4, in HEK-293 lysates expressing 11beta-HSD1) [Homo sapiens, Rattus norvegicus]; 0.00038 mM for 7-oxocholesterol (37°C, pH 7.4, in HEK-293 lysates expressing 11beta-HSD1) [Mesocricetus auratus]; 0.0004 mM for 11-Dehydrocorticosterone (37°C, pH 7.4, in HEK-293 lysates expressing 11beta-HSD1) [Mesocricetus auratus]; 0.00042 mM for 7-oxocholesterol (37°C, pH 7.4, in HEK-293 lysates expressing 11beta-HSD1) [Rattus norvegicus]; 0.00049 mM for 7-oxocholesterol (37°C, pH 7.4, in HEK-293 lysates expressing 11beta-HSD1) [Homo sapiens]; 0.00049 mM for 7alpha-hydroxycholesterol (37°C, pH 7.4, in HEK-293 lysates expressing 11beta-HSD1) [Mesocricetus auratus]; 0.00073 mM for 7beta-hydroxycholesterol (37°C, pH 7.4, in HEK-293 lysates expressing 11beta-HSD1) [Mesocricetus auratus]; 0.00074 mM for 7beta-hydroxycholesterol (37°C, pH 7.4, in HEK-293 lysates expressing 11beta-HSD1) [Homo sapiens]; 0.00075 mM for 7beta-hydroxycholesterol (37°C, pH 7.4, in HEK-293 lysates expressing 11beta-HSD1) [Rattus norvegicus]; 0.0012 mM for corticosterone (37°C, pH 7.4, in HEK-293 lysates expressing 11beta-HSD1) [Rattus norvegicus]; 0.0032 mM for corticosterone (37°C, pH 7.4, in HEK-293 lysates expressing 11beta-HSD1) [Mesocricetus auratus]
Source tissue: kidney [Rattus norvegicus]; liver [Homo sapiens, Rattus norvegicus, Mesocricetus auratus]
Cloning: expression in HEK-293 cells [Homo sapiens, Rattus norvegicus, Mesocricetus auratus]
Names used: 11beta-HSD1 [Homo sapiens, Rattus norvegicus, Mesocricetus auratus]; 11beta-hydroxysteroid dehydrogenase type 1 [Homo sapiens, Rattus norvegicus, Mesocricetus auratus]

Frick, C.; Atanasov, A.G.; Arnold, P.; Ozols, J.; Odermatt, A. Appropriate function of 11beta-hydroxysteroid dehydrogenase type 1 in the endoplasmic reticulum lumen is dependent on its N-terminal region sharing similar topological determinants with 50-kDa esterase (2004), J. Biol. Chem., 279, 31131-31138.
Organisms: Homo sapiens
Natural substrates and products: cortisone + NADPH + H+ <=> cortisol + NADP+
Substrates and products: 7-oxocholesterol + NADPH + H+ -> 7beta-hydroxycholesterol + NADP+ (luminal orientation of 11beta-HSD1 is essential for the reduction of 7-oxocholesterol)
KM: 0.00034 mM for cortisol (37°C, pH 7.4, oxidation of cortisol by lysates of HEK-293 cells transfected with 11beta-HSD1); 0.00034 mM for cortisone (37°C, pH 7.4, reduction of cortisone by lysates of HEK-293 cells transfected with 11beta-HSD1); 0.0008 mM for cortisol (37°C, pH 7.4, oxidation of cortisol in intact HEK-293 cells transfected with 11beta-HSD1); 0.0008 mM for cortisone (37°C, pH 7.4, reduction of cortisone in intact HEK-293 cells transfected with 11beta-HSD1)
Localisation: endoplasmic reticulum; membrane (membrane bound, luminal orientation of 11beta-HSD1 is essential for efficient oxidation of cortisol)
Variants: E25K (88% of wild type cortisone reduction activity); E25K/E26K (20% of wild type cortisone reduction activity); E25K/E26Q (45% of wild type cortisone reduction activity); E25Q (82% of wild type cortisone reduction activity); E25Q/E26Q (57% of wild type cortisone reduction activity); E26K (65% of wild type cortisone reduction activity); K35S/K36S (no activity); K5S/K6S (93% of wild type cortisone reduction activity, no reduction of 7-oxocholesterol in intact HEK-293 cells transfected with 11beta-HSD1); K5S/K6S/E25K/E26K (21% of wild type cortisone reduction activity); K6S/E25K (86% of wild type cortisone reduction activity); K6S/E25K/E26K (31% of wild type cortisone reduction activity); K6S/E25K/E26Q (30% of wild type cortisone reduction activity); K6S/E25Q/E26Q (43% of wild type cortisone reduction activity)
Cloning: expression in HEK293 cells
Names used: 11beta-HSD1; 11beta-hydroxysteroid dehydrogenase

Roobol-Boza, M.; Dolby, V.; Doverskog, M.; Barrefelt, A.; Lindqvist, F.; Oppermann, U.C.; Kohler Van Alstine, K.; Tjerneld, F. Membrane protein isolation by in situ solubilization, partitioning and affinity adsorption in aqueous two-phase systems. Purification of the human type 1 11beta-hydroxysteroid dehydrogenase (2004), J. Chromatogr. A, 1043, 217-223.
Organisms: Homo sapiens
Protein: isozyme 11beta-HSD1
Natural substrates and products: cortisone + NADPH + H+ <=> cortisol + NADP+ (primarly a reductase in vivo); cortisone + NADPH + H+ <=> cortisol + NADP+ (isozyme 11beta-HSD1)
Substrates and products: cortisol + NADP+ <=> cortisone + NADPH
Cofactors: NADP+; NADPH
Specific activity: 1.44 µmol/min/mg (purified recombinant His6-tagged isozyme 11beta-HSD1); 3.84 µmol/min/mg (purified by detergent/polymer two-phase system, i.e. Tween20/dextran 500)
Localisation: membrane; membrane (membrane bound); microsome
Source tissue: Hep-G2 cell
pH optimum: 8 (assay at)
Temperature optimum: 37 °C (assay at)
Cloning: expression of His-tagged 11beta-HSD1 in Pichia pastoris; expression of N-terminally His6-tagged isozyme 11beta-HSD1 in Pichia pastoris strain GS115 membranes
Purification: affinity partitioning of His-tagged 11beta-HSD1 in polymer/detergent aqueous two-phase system; recombinant His6-tagged isozyme 11beta-HSD1 from membrane by microsome preparation, in situ solubilization, partitioning and batch metal affinity adsorption in aqueous two-phase systems, optimization of solubilization using different detergents at 1% w/v, overview
Names used: 11beta-HSD1; 11beta-hydroxysteroid dehydrogenase type 1; isozyme 11beta-HSD1; type 1 11beta-hydroxysteroid dehydrogenase

Nobel, C.S.I.; Dunas, F.; Abrahmsen, L.B. Purification of full-length recombinant human and rat type 1 11beta-hydroxysteroid dehydrogenases with retained oxidoreductase activities (2002), Protein Expr. Purif., 26, 349-356.
Organisms: Homo sapiens, Rattus norvegicus
Natural substrates and products: corticosterone + NADP+ <=> 11-dehydrocorticosterone + NADPH + H+ (bidirectional in vitro, believed to predominantly function as an oxidoreductase in vivo) [Rattus norvegicus]; cortisone + NADPH + H+ <=> cortisol + NADP+ (bidirectional in vitro, believed to predominantly function as an oxidoreductase in vivo) [Homo sapiens]
Substrates and products: corticosterone + NADP+ <=> 11-dehydrocorticosterone + NADPH + H+ [Rattus norvegicus]; cortisone + NADPH + H+ <=> cortisol + NADP+ [Homo sapiens]
KM: 0.0006 mM for cortisone (37°C, pH 7.4, recombinant 11beta-HSD1) [Homo sapiens]; 0.0017 mM for cortisol (37°C, pH 7.4, recombinant 11beta-HSD1) [Homo sapiens]; 0.0025 mM for 11-Dehydrocorticosterone (37°C, pH 7.4, recombinant 11beta-HSD1) [Rattus norvegicus]; 0.003 mM for corticosterone (37°C, pH 7.4, recombinant 11beta-HSD1) [Rattus norvegicus]
Localisation: endoplasmic reticulum [Homo sapiens, Rattus norvegicus]; membrane (attached to the membrane facing the luminal compartment) [Homo sapiens, Rattus norvegicus]
Source tissue: liver [Homo sapiens, Rattus norvegicus]
Post-translational modification: glycoprotein [Homo sapiens, Rattus norvegicus]
Cloning: expression in Pichia pastoris [Rattus norvegicus]; expression Pichia pastoris [Homo sapiens]
Names used: 11beta-HSD1 [Homo sapiens, Rattus norvegicus]; 11beta-hydroxysteroid dehydrogenase type 1 [Homo sapiens, Rattus norvegicus]

Wsol, V.; Szotakova, B.; Skalova, L.; Maser, E. The novel anticancer drug oracin: different stereospecificity and cooperativity for carbonyl reduction by purified human liver 11beta-hydroxysteroid dehydrogenase type 1 (2004), Toxicology, 197, 253-261.
Organisms: Homo sapiens
Natural substrates and products: cortisone + NADPH + H+ <=> cortisol + NADP+
Substrates and products: 6-[2-(2-hydroxy-ethylamino)-ethyl]-6H-indeno[1,2-c]isoquinoline-5,11-dione + NADPH -> (+)-6-[2-(2-hydroxyethyl)aminoethyl]-5-oxo-11-hydroxy-5,6-dihydro-11H-indeno[1,2-c]isoquinoline + NADP+ (trivial name oracin, cytostatic drug, 11beta-HSD 1 exhibits enzyme cooperativity for the formation of both hydroxy-enantiomers; product: 24% (+)-stereoisomer); 6-[2-(2-hydroxy-ethylamino)-ethyl]-6H-indeno[1,2-c]isoquinoline-5,11-dione + NADPH + H+ -> (-)-6-[2-(2-hydroxyethyl)aminoethyl]-5-oxo-11-hydroxy-5,6-dihydro-11H-indeno[1,2-c]isoquinoline + NADP+ (trivial name oracin, cytostatic drug; product: 76% (-)-stereoisomer)
Localisation: endoplasmic reticulum
Source tissue: liver
Subunits: dimer (2 * 34000, SDS-PAGE)
Molecular weight: 34000 Da (2 * 34000, SDS-PAGE)
Purification: octyl-Sepharose, Mono Q-sepharose, Red Sepharose A
Names used: 11beta-HSD 1; 11beta-hydroxysteroid dehydrogenase type 1

Gomez-Sanchez, E.P.; Venkataseshu, G.; Chen, Y.J.; Liu, Y.; Zhou, M.Y.; Toroslu, C.; Romero, D.G.; Hughson, M.D.; de Rodriguez, A.; Gomez-Sanchez, C.E. Regulation of 11beta-hydroxysteroid dehydrogenase enzymes in the rat kidney by estradiol (2003), Am. J. Physiol. Endocrinol. Metab., 285, E272-E279.
Organisms: Rattus norvegicus
Natural substrates and products: cortisone + NADPH + H+ <=> cortisol + NADP+ (isozyme 11beta-HSD1 prefers the reduction of cortisone); estradiol has a regulatory function on the isozymes in the liver, isozyme 11beta-HSD1 expression is about 30% reduced in castrated male rats, while expression of isozyme 11beta-HSD2 is increased, overview
Cofactors: NADP+; NADPH
Inhibitors (-): estradiol (50% inhibition, DTT protects at 10 mM, estradiol has a regulatory function on the isozymes in the liver); isozyme 11beta-HSD1 expression is about 30% reduced in castrated male rats, while expression of isozyme 11beta-HSD2 is increased, overview
Specific activity: isozyme expression, and isozyme and cofactor specific activities in kidney microsomes, overview
Source tissue: kidney (isozyme expression patterns, overview); isozyme 11beta-HSD1 expression is about 30% reduced in castrated male rats, while expression of isozyme 11beta-HSD2 is increased, overview
pH optimum: 7.6
Temperature optimum: 37 °C
Names used: 11beta-hydroxysteroid dehydrogenase 1; 11betaHSD1; NADP+-dependent 11beta-hydroxysteroid dehydrogenase 1

Garbrecht, M.R.; Schmidt, T.J.; Krozowski, Z.S.; Snyder, J.M. 11beta-Hydroxysteroid dehydrogenase type 2 and the regulation of surfactant protein A by dexamethasone metabolites (2006), Am. J. Physiol. Endocrinol. Metab., 290, E653-E660.
Organisms: Homo sapiens
Protein: isozymes HSD1 and HSD2
Natural substrates and products: cortisol + NADP+ <=> cortisone + NADPH (inactivation of the biologically active glucocorticoid); enzyme inhibition affects the glucocorticoid- and dexamethasone-mediated regulation of surfactant protein A metabolism, overview
Substrates and products: cortisol + NADP+ <=> cortisone + NADPH
Cofactors: NADP+; NADPH
Inhibitors (-): carbenoxolone
Localisation: microsome
Source tissue: lung (adult and fetal, isozymes HSD1 and HSD2); NCI-H441 cell (lung epithelial cell line, isozymes HSD1 and HSD2)
Subunits: monomer (1 * 40000, isozyme HSD1, SDS-PAGE)
Molecular weight: 40000 Da (1 * 40000, isozyme HSD1, SDS-PAGE)
pH optimum: 7.4 (assay at)
Temperature optimum: 37 °C (assay at)
Names used: 11beta-hydroxysteroid dehydrogenase type 1; HSD1

Zhang, J.; Osslund, T.D.; Plant, M.H.; Clogston, C.L.; Nybo, R.E.; Xiong, F.; Delaney, J.M.; Jordan, S.R. Crystal structure of murine 11 beta-hydroxysteroid dehydrogenase 1: an important therapeutic target for diabetes (2005), Biochemistry, 44, 6948-6957.
Organisms: Mus musculus
Protein: Hsd11b1 (P50172) (isozymes 11beta-HSD1 and 11beta-HSD2)
Reaction and mechanism: an 11beta-hydroxysteroid + NADP+ = an 11-oxosteroid + NADPH + H+ (substrate binding site structure, reaction mechanism involving Lys187 and Tyr183, active site structure involving a S-Y-K catalytic triad)
Substrates and products: 11-dehydrocorticosterone + NADPH => corticosterone + NADP+ (isozyme 11beta-HSD1 catalyzes the forward reaction with cofactor NADPH); cortisone + NADPH + H+ => cortisol + NADP+ (isozyme 11beta-HSD1 catalyzes the forward reaction with cofactor NADPH)
Crystal structure: purified recombinant His6-tagged enzyme, hanging drop vapour diffusion method, 25 mg/ml protein in 20 mM Tris-HCl, pH 8.0, 0.2 M NaCl, 0.1% Triton, 5% glycerol, and 2 mM EDTA, mixed with equal volume of well solution containing 1.8 M Li2O4, and 0.1 M HEOES, pH 7.5, at room temperature, derivatization with 1 mM ethylmercuric chloride, soaking of crystals with NADH and corticoserone containing solution, X-ray diffraction structure determination and analysis at 3.0 A resolution
Cloning: expression of His6-tagged enzyme in Escherichia coli
Purification: recombinant His6-tagged enzyme from Escherichia coli by nickel affinity chromatography and gel filtration
Application: pharmacology (the enzyme is an important therapeutic target for diabetes in humans)
Names used: 11beta-HSD1; 11beta-hydroxysteroid dehydrogenase 1